MNXR99432: fatty acid synthase - tri-methyl behenic acid

Reaction: (S)-methylmalonyl-CoA + Di-methyl arachic acid + 2 NADPH = CO2 + 2 NADP(+) + Tri-methyl behenic acid + CoA + H2O
Not balanced or not checked.
Compounds:
- (S)-methylmalonyl-CoA (MNXM1107904; chebi:57327), C25H35N7O19P3S, charge -5, SMILES C[C@@H](C(=O)[O-])C(=O)SCCNC(=O)CCNC(=O)[C@H](O)C(C)(C)COP(=O)([O-])OP(=O)([O-])OC[C@H]1O[C@@H](N2C=NC3=C2N=CN=C3N)[C@H](O)[C@@H]1OP(=O)([O-])[O-]
- Di-methyl arachic acid (MNXM7282; biggM:dmarach)
- NADPH (MNXM738702; chebi:57783), C21H26N7O17P3, charge -4, SMILES NC(=O)C1=CN([C@@H]2O[C@H](COP(=O)([O-])OP(=O)([O-])OC[C@H]3O[C@@H](N4C=NC5=C4N=CN=C5N)[C@H](OP(=O)([O-])[O-])[C@@H]3O)[C@@H](O)[C@H]2O)C=CC1
- CO2 (MNXM13; chebi:16526), CO2, charge 0, SMILES O=C=O
- NADP(+) (MNXM5; chebi:58349), C21H25N7O17P3, charge -3, SMILES NC(=O)C1=CC=C[N+]([C@@H]2O[C@H](COP(=O)([O-])OP(=O)([O-])OC[C@H]3O[C@@H](N4C=NC5=C4N=CN=C5N)[C@H](OP(=O)([O-])[O-])[C@@H]3O)[C@@H](O)[C@H]2O)=C1
- Tri-methyl behenic acid (MNXM6457; biggM:tmbhn)
- CoA (MNXM727276; chebi:57287), C21H32N7O16P3S, charge -4, SMILES CC(C)(COP(=O)([O-])OP(=O)([O-])OC[C@H]1O[C@@H](N2C=NC3=C2N=CN=C3N)[C@H](O)[C@@H]1OP(=O)([O-])[O-])[C@@H](O)C(=O)NCCC(=O)NCCS
- H2O (WATER; mnx:WATER), H2O, charge 0, SMILES [H]O[H]

The same reaction in each source database:
- BiGG FASm2001: CO2 CO2 + Coenzyme A + H2O H2O + 2 Nicotinamide adenine dinucleotide phosphate + Tri-methyl behenic acid = 3 H+ + (S)-Methylmalonyl-CoA + 2 Nicotinamide adenine dinucleotide phosphate - reduced + Di-methyl arachic acid
- ModelSEED rxn10754 (fatty acid synthase - tri-methyl behenic acid; FASm2001): 2 NADPH + 3 H+ + D-methylmalonyl-CoA + di-methyl arachic acid = H2O + 2 NADP + CoA + CO2 + tri-methyl behenic acid
